RHEA:19805: purine-nucleoside phosphorylase (part 2 of 2)

Enzyme classification: EC 2.4.2.1, purine-nucleoside phosphorylase
Equation: a purine D-ribonucleoside + phosphate = a purine nucleobase + alpha-D-ribose 1-phosphate
Left side:
- a purine D-ribonucleoside [purines D-ribonucleoside]: CHEBI:142355; formula C10H11N4O4R2, charge 0; SMILES *C1=Nc2c(ncn2[C@@H]2O[C@H](CO)[C@@H](O)[C@H]2O)C(=*)N1
- phosphate [hydrogenphosphate]: CHEBI:43474; formula HO4P, charge -2; SMILES O=P([O-])([O-])O
Right side:
- a purine nucleobase [purine nucleobase]: CHEBI:26386; formula C5H3N4R2, charge 0; SMILES *C1=Nc2[nH]cnc2C(=*)N1
- alpha-D-ribose 1-phosphate [α-D-ribose 1-phosphate(2−)]: CHEBI:57720; formula C5H9O8P, charge -2; SMILES O=P([O-])([O-])O[C@H]1O[C@H](CO)[C@@H](O)[C@H]1O
Reaction SMILES (left to right): *C1=NC2=C(N=CN2[C@@H]2O[C@H](CO)[C@@H](O)[C@H]2O)C(=*)N1.O=P([O-])([O-])O>>*/C1=N/C2=C(N=CN2)C(=*)N1.O=P([O-])([O-])O[C@H]1O[C@H](CO)[C@@H](O)[C@H]1O
Status: approved, chemically balanced.
Gene Ontology function: GO:0004731 purine-nucleoside phosphorylase activity
Cross-references: EcoCyc PNP-RXN; MetaCyc PNP-RXN; KEGG R08368
General form of 4 reaction(s):
- guanosine + phosphate = alpha-D-ribose 1-phosphate + guanine (RHEA:13233)
- xanthosine + phosphate = alpha-D-ribose 1-phosphate + xanthine (RHEA:27638)
- adenosine + phosphate = alpha-D-ribose 1-phosphate + adenine (RHEA:27642)
- inosine + phosphate = alpha-D-ribose 1-phosphate + hypoxanthine (RHEA:27646)

- Leptospira interrogans serogroup Icterohaemorrhagiae serovar copenhageni (strain Fiocruz L1-130): ppnP, Pyrimidine/purine nucleoside phosphorylase (Q72NZ6; by sequence model)
- Leptothrix cholodnii (strain ATCC 51168 / LMG 8142 / SP-6) (Leptothrix discophora (strain SP-6)): ppnP, Pyrimidine/purine nucleoside phosphorylase (B1Y2G9; by sequence model)
- Levilactobacillus brevis (strain ATCC 367 / BCRC 12310 / CIP 105137 / JCM 1170 / LMG 11437 / NCIMB 947 / NCTC 947) (Lactobacillus brevis): deoD, Purine nucleoside phosphorylase DeoD-type (Q03Q52; by sequence model)
- Limosilactobacillus reuteri (strain DSM 20016) (Lactobacillus reuteri): deoD, Purine nucleoside phosphorylase DeoD-type (A5VHR2; by sequence model)
- Limosilactobacillus reuteri subsp. reuteri (strain JCM 1112) (Lactobacillus reuteri): deoD, Purine nucleoside phosphorylase DeoD-type (B2G592; by sequence model)
- Listeria innocua serovar 6a (strain ATCC BAA-680 / CLIP 11262): deoD, Purine nucleoside phosphorylase DeoD-type (Q92AF2; by sequence model)
- Listeria monocytogenes serotype 4a (strain HCC23): deoD, Purine nucleoside phosphorylase DeoD-type (B8DDP6; by sequence model)
- Listeria monocytogenes serotype 4b (strain CLIP80459): deoD, Purine nucleoside phosphorylase DeoD-type (C1KWF5; by sequence model)
- Listeria monocytogenes serotype 4b (strain F2365): deoD, Purine nucleoside phosphorylase DeoD-type (Q71YG0; by sequence model)
- Listeria monocytogenes serovar 1/2a (strain ATCC BAA-679 / EGD-e): deoD, Purine nucleoside phosphorylase DeoD-type (Q8Y644; by sequence model)
- Listeria welshimeri serovar 6b (strain ATCC 35897 / DSM 20650 / CCUG 15529 / CIP 8149 / NCTC 11857 / SLCC 5334 / V8): deoD, Purine nucleoside phosphorylase DeoD-type (A0AJW1; by sequence model)
- Magnetococcus marinus (strain ATCC BAA-1437 / JCM 17883 / MC-1): ppnP, Pyrimidine/purine nucleoside phosphorylase (A0LAN9; by sequence model)
- Mannheimia succiniciproducens (strain KCTC 0769BP / MBEL55E): deoD, Purine nucleoside phosphorylase DeoD-type (Q65RA4; by sequence model)
- Marinobacter nauticus (strain ATCC 700491 / DSM 11845 / VT8) (Marinobacter aquaeolei): ppnP, Pyrimidine/purine nucleoside phosphorylase (A1U4L8; by sequence model)
- Methylobacillus flagellatus (strain ATCC 51484 / DSM 6875 / VKM B-1610 / KT): ppnP, Pyrimidine/purine nucleoside phosphorylase (Q1H0L2; by sequence model)
- Methylococcus capsulatus (strain ATCC 33009 / NCIMB 11132 / Bath): ppnP, Pyrimidine/purine nucleoside phosphorylase (Q609M6; by sequence model)
- Moorella thermoacetica (strain ATCC 39073 / JCM 9320): Moth_0705, Probable 6-oxopurine nucleoside phosphorylase (Q2RKL6; by sequence model)
- Mycoplasmoides genitalium (strain ATCC 33530 / DSM 19775 / NCTC 10195 / G37) (Mycoplasma genitalium): deoD, Purine nucleoside phosphorylase DeoD-type (P47295; by sequence model)
- Mycoplasmoides pirum (Mycoplasma pirum): deoD, Purine nucleoside phosphorylase DeoD-type (P47724; by sequence model)
- Mycoplasmoides pneumoniae (strain ATCC 29342 / M129 / Subtype 1) (Mycoplasma pneumoniae): deoD, Purine nucleoside phosphorylase DeoD-type (P75053; by sequence model)
- Myxococcus xanthus (strain DK1622): deoD, Purine nucleoside phosphorylase DeoD-type (Q1D9Z7; by sequence model)
- Nocardia farcinica (strain IFM 10152): ppnP, Pyrimidine/purine nucleoside phosphorylase (Q5YZH4; by sequence model)
- Oceanobacillus iheyensis (strain DSM 14371 / CIP 107618 / JCM 11309 / KCTC 3954 / HTE831): deoD, Purine nucleoside phosphorylase DeoD-type (Q8ENY0; by sequence model)
- Paraburkholderia phytofirmans (strain DSM 17436 / LMG 22146 / PsJN) (Burkholderia phytofirmans): ppnP, Pyrimidine/purine nucleoside phosphorylase (B2T9B1; by sequence model)
- Paraburkholderia xenovorans (strain LB400): ppnP, Pyrimidine/purine nucleoside phosphorylase (Q13FB9; by sequence model)
- Paracidovorax citrulli (strain AAC00-1) (Acidovorax citrulli): ppnP, Pyrimidine/purine nucleoside phosphorylase (A1TNA3; by sequence model)
- Pasteurella multocida (strain Pm70): deoD, Purine nucleoside phosphorylase DeoD-type (Q9CLE6; by sequence model)
- Pectobacterium atrosepticum (strain SCRI 1043 / ATCC BAA-672) (Erwinia carotovora subsp. atroseptica): ppnP, Pyrimidine/purine nucleoside phosphorylase (Q6D871; by sequence model); deoD, Purine nucleoside phosphorylase DeoD-type (Q6D989; by sequence model)
- Pectobacterium carotovorum subsp. carotovorum (strain PC1): ppnP, Pyrimidine/purine nucleoside phosphorylase (C6DB05; by sequence model); deoD, Purine nucleoside phosphorylase DeoD-type (C6DKM0; by sequence model)
- Pelobacter propionicus (strain DSM 2379 / NBRC 103807 / OttBd1): ppnP, Pyrimidine/purine nucleoside phosphorylase (A1AUE4; by sequence model)
- Photobacterium profundum (strain SS9): deoD2, Purine nucleoside phosphorylase DeoD-type 2 (Q6LLA7; by sequence model); ppnP, Pyrimidine/purine nucleoside phosphorylase (Q6LLX8; by sequence model); deoD1, Purine nucleoside phosphorylase DeoD-type 1 (Q6LUH1; by sequence model)
- Photorhabdus laumondii subsp. laumondii (strain DSM 15139 / CIP 105565 / TT01) (Photorhabdus luminescens subsp. laumondii): deoD, Purine nucleoside phosphorylase DeoD-type (Q7N930; by sequence model)
- Polaromonas naphthalenivorans (strain CJ2): ppnP, Pyrimidine/purine nucleoside phosphorylase (A1VL72; by sequence model)
- Polaromonas sp. (strain JS666 / ATCC BAA-500): ppnP, Pyrimidine/purine nucleoside phosphorylase (Q12D54; by sequence model)
- Proteus mirabilis (strain HI4320): deoD, Purine nucleoside phosphorylase DeoD-type (B4EWA1; by sequence model)
- Pseudoalteromonas atlantica (strain T6c / ATCC BAA-1087): ppnP, Pyrimidine/purine nucleoside phosphorylase (Q15VL9; by sequence model)
- Pseudoalteromonas translucida (strain TAC 125): deoD, Purine nucleoside phosphorylase DeoD-type (Q3ICU8; by sequence model); ppnP, Pyrimidine/purine nucleoside phosphorylase (Q3IDP9; by sequence model)
- Pseudomonas aeruginosa (strain ATCC 15692 / DSM 22644 / CIP 104116 / JCM 14847 / LMG 12228 / 1C / PRS 101 / PAO1): ppnP, Pyrimidine/purine nucleoside phosphorylase (Q9I3E3; by sequence model)
- Pseudomonas aeruginosa (strain LESB58): ppnP, Pyrimidine/purine nucleoside phosphorylase (B7UVE8; by sequence model)
- Pseudomonas aeruginosa (strain UCBPP-PA14): ppnP, Pyrimidine/purine nucleoside phosphorylase (Q02K58; by sequence model)
- Pseudomonas entomophila (strain DSM 28517 / CCUG 61470 / CECT 7985 / L48): ppnP, Pyrimidine/purine nucleoside phosphorylase (Q1ICG2; by sequence model)
- Pseudomonas fluorescens (strain ATCC BAA-477 / NRRL B-23932 / Pf-5): ppnP, Pyrimidine/purine nucleoside phosphorylase (Q4K8Z0; by sequence model)
- Pseudomonas fluorescens (strain Pf0-1): ppnP, Pyrimidine/purine nucleoside phosphorylase (Q3K965; by sequence model)
- Pseudomonas fluorescens (strain SBW25): ppnP, Pyrimidine/purine nucleoside phosphorylase (C3K0G3; by sequence model)
- Pseudomonas paraeruginosa (strain DSM 24068 / PA7) (Pseudomonas aeruginosa (strain PA7)): ppnP, Pyrimidine/purine nucleoside phosphorylase (A6V7S3; by sequence model)
- Pseudomonas putida (strain ATCC 47054 / DSM 6125 / CFBP 8728 / NCIMB 11950 / KT2440): ppnP, Pyrimidine/purine nucleoside phosphorylase (Q88F51; by sequence model)
- Pseudomonas putida (strain ATCC 700007 / DSM 6899 / JCM 31910 / BCRC 17059 / LMG 24140 / F1): ppnP, Pyrimidine/purine nucleoside phosphorylase (A5W0W6; by sequence model)
- Pseudomonas putida (strain GB-1): ppnP, Pyrimidine/purine nucleoside phosphorylase (B0KPU9; by sequence model)
- Pseudomonas putida (strain W619): ppnP, Pyrimidine/purine nucleoside phosphorylase (B1JBX3; by sequence model)
- Pseudomonas savastanoi pv. phaseolicola (strain 1448A / Race 6) (Pseudomonas syringae pv. phaseolicola (strain 1448A / Race 6)): ppnP, Pyrimidine/purine nucleoside phosphorylase (Q48KQ0; by sequence model)
- Pseudomonas syringae pv. syringae (strain B728a): ppnP, Pyrimidine/purine nucleoside phosphorylase (Q4ZVE4; by sequence model)
- Pseudomonas syringae pv. tomato (strain ATCC BAA-871 / DC3000): ppnP, Pyrimidine/purine nucleoside phosphorylase (Q884R6; by sequence model)
- Psychrobacter arcticus (strain DSM 17307 / VKM B-2377 / 273-4): ppnP2, Pyrimidine/purine nucleoside phosphorylase 2 (Q4FTI5; by sequence model); ppnP1, Pyrimidine/purine nucleoside phosphorylase 1 (Q4FVM5; by sequence model)
- Psychrobacter cryohalolentis (strain ATCC BAA-1226 / DSM 17306 / VKM B-2378 / K5): ppnP2, Pyrimidine/purine nucleoside phosphorylase 2 (Q1QCI5; by sequence model); ppnP1, Pyrimidine/purine nucleoside phosphorylase 1 (Q1QEQ5; by sequence model)
- Psychromonas ingrahamii (strain DSM 17664 / CCUG 51855 / 37): deoD, Purine nucleoside phosphorylase DeoD-type (A1SYK4; by sequence model); ppnP, Pyrimidine/purine nucleoside phosphorylase (A1SZG8; by sequence model)
- Ralstonia nicotianae (strain ATCC BAA-1114 / GMI1000) (Ralstonia solanacearum): ppnP, Pyrimidine/purine nucleoside phosphorylase (Q8XWC2; by sequence model)
- Ralstonia pickettii (strain 12J): ppnP, Pyrimidine/purine nucleoside phosphorylase (B2UBA2; by sequence model)
- Rhodopirellula baltica (strain DSM 10527 / NCIMB 13988 / SH1): ppnP, Pyrimidine/purine nucleoside phosphorylase (Q7USA1; by sequence model)
- Roseobacter denitrificans (strain ATCC 33942 / OCh 114) (Erythrobacter sp. (strain OCh 114)) (Roseobacter denitrificans): deoD, Purine nucleoside phosphorylase DeoD-type (Q169T2; by sequence model)
- Saccharomyces cerevisiae (strain ATCC 204508 / S288c) (Baker's yeast): PNP1, Purine nucleoside phosphorylase (Q05788)
- Saccharophagus degradans (strain 2-40 / ATCC 43961 / DSM 17024): ppnP, Pyrimidine/purine nucleoside phosphorylase (Q21KC3; by sequence model)
- Salmonella agona (strain SL483): ppnP, Pyrimidine/purine nucleoside phosphorylase (B5EWS3; by sequence model); deoD, Purine nucleoside phosphorylase DeoD-type (B5F527; by sequence model)
- Salmonella arizonae (strain ATCC BAA-731 / CDC346-86 / RSK2980): ppnP, Pyrimidine/purine nucleoside phosphorylase (A9MMR9; by sequence model); deoD, Purine nucleoside phosphorylase DeoD-type (A9MRA4; by sequence model)
- Salmonella choleraesuis (strain SC-B67): deoD, Purine nucleoside phosphorylase DeoD-type (Q57G38; by sequence model); ppnP, Pyrimidine/purine nucleoside phosphorylase (Q57SH3; by sequence model)
- Salmonella dublin (strain CT_02021853): ppnP, Pyrimidine/purine nucleoside phosphorylase (B5FKP6; by sequence model); deoD, Purine nucleoside phosphorylase DeoD-type (B5FTC8; by sequence model)
- Salmonella enteritidis PT4 (strain P125109): ppnP, Pyrimidine/purine nucleoside phosphorylase (B5QTE0; by sequence model); deoD, Purine nucleoside phosphorylase DeoD-type (B5R2J9; by sequence model)
- Salmonella gallinarum (strain 287/91 / NCTC 13346): ppnP, Pyrimidine/purine nucleoside phosphorylase (B5R5Y2; by sequence model); deoD, Purine nucleoside phosphorylase DeoD-type (B5R9V2; by sequence model)
- Salmonella heidelberg (strain SL476): ppnP, Pyrimidine/purine nucleoside phosphorylase (B4T8N0; by sequence model); deoD, Purine nucleoside phosphorylase DeoD-type (B4TH02; by sequence model)
- Salmonella newport (strain SL254): ppnP, Pyrimidine/purine nucleoside phosphorylase (B4SW31; by sequence model); deoD, Purine nucleoside phosphorylase DeoD-type (B4T4H3; by sequence model)
- Salmonella paratyphi A (strain AKU_12601): deoD, Purine nucleoside phosphorylase DeoD-type (B5BAK0; by sequence model); ppnP, Pyrimidine/purine nucleoside phosphorylase (B5BDE2; by sequence model)
- Salmonella paratyphi A (strain ATCC 9150 / SARB42): ppnP, Pyrimidine/purine nucleoside phosphorylase (Q5PFU0; by sequence model); deoD, Purine nucleoside phosphorylase DeoD-type (Q5PK20; by sequence model)
- Salmonella paratyphi B (strain ATCC BAA-1250 / SPB7): ppnP, Pyrimidine/purine nucleoside phosphorylase (A9MX47; by sequence model); deoD, Purine nucleoside phosphorylase DeoD-type (A9N7E3; by sequence model)
- Salmonella paratyphi C (strain RKS4594): ppnP, Pyrimidine/purine nucleoside phosphorylase (C0Q7R4; by sequence model)
- Salmonella schwarzengrund (strain CVM19633): deoD, Purine nucleoside phosphorylase DeoD-type (B4TU44; by sequence model); ppnP, Pyrimidine/purine nucleoside phosphorylase (B4TZG4; by sequence model)
- Salmonella typhi: deoD, Purine nucleoside phosphorylase DeoD-type (Q8Z0U2; by sequence model); ppnP, Pyrimidine/purine nucleoside phosphorylase (Q8Z8Y9; by sequence model)
- Salmonella typhimurium (strain LT2 / SGSC1412 / ATCC 700720): deoD, Purine nucleoside phosphorylase DeoD-type (Q8ZJV7; by sequence model); ppnP, Pyrimidine/purine nucleoside phosphorylase (Q8ZRE7; by sequence model)
- Schizosaccharomyces pombe (strain 972 / ATCC 24843) (Fission yeast): SPAC1805.16c, Putative purine nucleoside phosphorylase (Q9UTG1)
- Serratia proteamaculans (strain 568): ppnP, Pyrimidine/purine nucleoside phosphorylase (A8GAJ0; by sequence model)
- Shewanella amazonensis (strain ATCC BAA-1098 / SB2B): deoD, Purine nucleoside phosphorylase DeoD-type (A1S477; by sequence model); ppnP, Pyrimidine/purine nucleoside phosphorylase (A1SB70; by sequence model)
- Shewanella baltica (strain OS155 / ATCC BAA-1091): ppnP, Pyrimidine/purine nucleoside phosphorylase (A3CZ93; by sequence model); deoD, Purine nucleoside phosphorylase DeoD-type (A3D7J1; by sequence model)
- Shewanella baltica (strain OS185): ppnP, Pyrimidine/purine nucleoside phosphorylase (A6WHZ7; by sequence model); deoD, Purine nucleoside phosphorylase DeoD-type (A6WRB5; by sequence model)
- Shewanella baltica (strain OS195): ppnP, Pyrimidine/purine nucleoside phosphorylase (A9KX59; by sequence model)
- Shewanella baltica (strain OS223): ppnP, Pyrimidine/purine nucleoside phosphorylase (B8E465; by sequence model); deoD, Purine nucleoside phosphorylase DeoD-type (B8E6P7; by sequence model)
- Shewanella denitrificans (strain OS217 / ATCC BAA-1090 / DSM 15013): ppnP, Pyrimidine/purine nucleoside phosphorylase (Q12P69; by sequence model); deoD, Purine nucleoside phosphorylase DeoD-type (Q12QG0; by sequence model)
- Shewanella frigidimarina (strain NCIMB 400): deoD, Purine nucleoside phosphorylase DeoD-type (Q086F7; by sequence model); ppnP, Pyrimidine/purine nucleoside phosphorylase (Q088X9; by sequence model)
- Shewanella halifaxensis (strain HAW-EB4): ppnP, Pyrimidine/purine nucleoside phosphorylase (B0TV29; by sequence model)
- Shewanella loihica (strain ATCC BAA-1088 / PV-4): deoD, Purine nucleoside phosphorylase DeoD-type (A3QGT0; by sequence model)
- Shewanella oneidensis (strain ATCC 700550 / JCM 31522 / CIP 106686 / LMG 19005 / NCIMB 14063 / MR-1): ppnP, Pyrimidine/purine nucleoside phosphorylase (Q8E927; by sequence model); deoD3, Purine nucleoside phosphorylase DeoD-type (Q8EDM4; by sequence model); deoD2, Purine nucleoside phosphorylase DeoD-type 2 (Q8EHK0; by sequence model); deoD1, Purine nucleoside phosphorylase DeoD-type 1 (Q8EKK0; by sequence model)
- Shewanella pealeana (strain ATCC 700345 / ANG-SQ1): ppnP, Pyrimidine/purine nucleoside phosphorylase (A8H8U2; by sequence model)
- Shewanella putrefaciens (strain CN-32 / ATCC BAA-453): ppnP, Pyrimidine/purine nucleoside phosphorylase (A4Y2C8; by sequence model)
- Shewanella sp. (strain ANA-3): ppnP, Pyrimidine/purine nucleoside phosphorylase (A0KRT7; by sequence model)
- Shewanella sp. (strain MR-4): deoD, Purine nucleoside phosphorylase DeoD-type (Q0HLE7; by sequence model); ppnP, Pyrimidine/purine nucleoside phosphorylase (Q0HNM4; by sequence model)
- Shewanella sp. (strain MR-7): ppnP, Pyrimidine/purine nucleoside phosphorylase (Q0HQ66; by sequence model); deoD, Purine nucleoside phosphorylase DeoD-type (Q0HXQ1; by sequence model)
- Shewanella sp. (strain W3-18-1): ppnP, Pyrimidine/purine nucleoside phosphorylase (A1REI6; by sequence model)
- Shigella boydii serotype 18 (strain CDC 3083-94 / BS512): deoD, Purine nucleoside phosphorylase DeoD-type (B2TZR7; by sequence model); ppnP, Pyrimidine/purine nucleoside phosphorylase (B2U3Z3; by sequence model)
- Shigella boydii serotype 4 (strain Sb227): deoD, Purine nucleoside phosphorylase DeoD-type (Q31SV5; by sequence model); ppnP, Pyrimidine/purine nucleoside phosphorylase (Q325K7; by sequence model)
- Shigella dysenteriae serotype 1 (strain Sd197): deoD, Purine nucleoside phosphorylase DeoD-type (Q327L2; by sequence model); ppnP, Pyrimidine/purine nucleoside phosphorylase (Q32JE0; by sequence model)
- Shigella flexneri: ppnP, Pyrimidine/purine nucleoside phosphorylase (P0C040; by sequence model); deoD, Purine nucleoside phosphorylase DeoD-type (Q83P00; by sequence model)
- Shigella flexneri serotype 5b (strain 8401): deoD, Purine nucleoside phosphorylase DeoD-type (Q0SX27; by sequence model); ppnP, Pyrimidine/purine nucleoside phosphorylase (Q0T7J7; by sequence model)
- Shigella sonnei (strain Ss046): deoD, Purine nucleoside phosphorylase DeoD-type (Q3YU09; by sequence model); ppnP, Pyrimidine/purine nucleoside phosphorylase (Q3Z519; by sequence model)
- Sorangium cellulosum (strain So ce56) (Polyangium cellulosum (strain So ce56)): ppnP, Pyrimidine/purine nucleoside phosphorylase (A9FFI1; by sequence model)
- Streptococcus gordonii (strain Challis / ATCC 35105 / BCRC 15272 / CH1 / DL1 / V288): deoD, Purine nucleoside phosphorylase DeoD-type (A8AXN4; by sequence model)
- Streptococcus pneumoniae (strain 70585): deoD, Purine nucleoside phosphorylase DeoD-type (C1C6H0; by sequence model)
- Streptococcus pneumoniae (strain ATCC 700669 / Spain 23F-1): deoD, Purine nucleoside phosphorylase DeoD-type (B8ZNN8; by sequence model)
- Streptococcus pneumoniae (strain CGSP14): deoD, Purine nucleoside phosphorylase DeoD-type (B2INV3; by sequence model)
- Streptococcus pneumoniae (strain Hungary19A-6): deoD, Purine nucleoside phosphorylase DeoD-type (B1IB05; by sequence model)
- Streptococcus pneumoniae (strain JJA): deoD, Purine nucleoside phosphorylase DeoD-type (C1CDI3; by sequence model)
- Streptococcus pneumoniae (strain P1031): deoD, Purine nucleoside phosphorylase DeoD-type (C1CJS5; by sequence model)
- Streptococcus pneumoniae (strain Taiwan19F-14): deoD, Purine nucleoside phosphorylase DeoD-type (C1CS55; by sequence model)
- Streptococcus pneumoniae serotype 19F (strain G54): deoD, Purine nucleoside phosphorylase DeoD-type (B5E3K8; by sequence model)
- Streptococcus pneumoniae serotype 2 (strain D39 / NCTC 7466): deoD, Purine nucleoside phosphorylase DeoD-type (Q04L76; by sequence model)
- Streptococcus pyogenes serotype M12 (strain MGAS2096): deoD, Purine nucleoside phosphorylase DeoD-type (Q1JC85; by sequence model)
- Streptococcus pyogenes serotype M12 (strain MGAS9429): deoD, Purine nucleoside phosphorylase DeoD-type (Q1JM69; by sequence model)
- Streptococcus pyogenes serotype M4 (strain MGAS10750): deoD, Purine nucleoside phosphorylase DeoD-type (Q1J733; by sequence model)
- Streptococcus pyogenes serotype M5 (strain Manfredo): deoD, Purine nucleoside phosphorylase DeoD-type (A2RF09; by sequence model)
- Streptococcus suis (strain 05ZYH33): deoD, Purine nucleoside phosphorylase DeoD-type (A4VWC2; by sequence model)
- Streptococcus suis (strain 98HAH33): deoD, Purine nucleoside phosphorylase DeoD-type (A4W2M2; by sequence model)
- Streptococcus thermophilus: deoD, Purine nucleoside phosphorylase DeoD-type (Q56037; by sequence model)
- Streptococcus thermophilus (strain ATCC BAA-491 / LMD-9): deoD, Purine nucleoside phosphorylase DeoD-type (Q03KK1; by sequence model)
- Streptococcus uberis (strain ATCC BAA-854 / 0140J): deoD, Purine nucleoside phosphorylase DeoD-type (B9DUK0; by sequence model)
- Streptomyces coelicolor (strain ATCC BAA-471 / A3(2) / M145): SCO3188, Purine nucleoside phosphorylase (Q9KYV7; by sequence model)
- Sulfurimonas denitrificans (strain ATCC 33889 / DSM 1251) (Thiomicrospira denitrificans (strain ATCC 33889 / DSM 1251)): ppnP, Pyrimidine/purine nucleoside phosphorylase (Q30NQ5; by sequence model)
- Sulfurovum sp. (strain NBC37-1): ppnP, Pyrimidine/purine nucleoside phosphorylase (A6QCX3; by sequence model)
- Syntrophotalea carbinolica (strain DSM 2380 / NBRC 103641 / GraBd1) (Pelobacter carbinolicus): ppnP, Pyrimidine/purine nucleoside phosphorylase (Q3A4X0; by sequence model)
- Teredinibacter turnerae (strain ATCC 39867 / T7901): ppnP, Pyrimidine/purine nucleoside phosphorylase (C5BHX0; by sequence model)
- Thermoanaerobacter pseudethanolicus (strain ATCC 33223 / 39E) (Clostridium thermohydrosulfuricum): deoD, Purine nucleoside phosphorylase DeoD-type (B0K889; by sequence model)
- Thermoanaerobacter sp. (strain X514): deoD, Purine nucleoside phosphorylase DeoD-type (B0K6Y4; by sequence model)
- Thermococcus kodakarensis (strain ATCC BAA-918 / JCM 12380 / KOD1) (Pyrococcus kodakaraensis (strain KOD1)): TK1482, Probable 6-oxopurine nucleoside phosphorylase (Q5JJB8; curator inference; PMID:25822915)
- Thiobacillus denitrificans (strain ATCC 25259 / T1): ppnP, Pyrimidine/purine nucleoside phosphorylase (Q3SHT2; by sequence model)
- Tolumonas auensis (strain DSM 9187 / NBRC 110442 / TA 4): ppnP, Pyrimidine/purine nucleoside phosphorylase (C4L823; by sequence model); deoD, Purine nucleoside phosphorylase DeoD-type (C4LAY8; by sequence model)
- Treponema pallidum (strain DSM 117211 / Nichols): deoD, Purine nucleoside phosphorylase DeoD-type (O83716; by sequence model)
- Trichlorobacter lovleyi (strain ATCC BAA-1151 / DSM 17278 / SZ) (Geobacter lovleyi): ppnP, Pyrimidine/purine nucleoside phosphorylase (B3E2L0; by sequence model)
- Vibrio atlanticus (strain LGP32) (Vibrio splendidus (strain Mel32)): ppnP, Pyrimidine/purine nucleoside phosphorylase (B7VTF8; by sequence model)
- Vibrio campbellii (strain ATCC BAA-1116): ppnP, Pyrimidine/purine nucleoside phosphorylase (A7N609; by sequence model)
- Vibrio cholerae serotype O1 (strain ATCC 39315 / El Tor Inaba N16961): ppnP, Pyrimidine/purine nucleoside phosphorylase (Q9KKY0; by sequence model); deoD2, Purine nucleoside phosphorylase DeoD-type 2 (Q9KNB2; by sequence model); deoD1, Purine nucleoside phosphorylase DeoD-type 1 (Q9KPM0; by sequence model)
- Vibrio parahaemolyticus serotype O3:K6 (strain RIMD 2210633): deoD2, Purine nucleoside phosphorylase DeoD-type 2 (Q87G42; by sequence model); ppnP, Pyrimidine/purine nucleoside phosphorylase (Q87K41; by sequence model); deoD1, Purine nucleoside phosphorylase DeoD-type 1 (Q87M25; by sequence model)
- Vibrio vulnificus (strain CMCP6): deoD2, Purine nucleoside phosphorylase DeoD-type 2 (Q8D3Z2; by sequence model); ppnP, Pyrimidine/purine nucleoside phosphorylase (Q8D4S0; by sequence model); deoD1, Purine nucleoside phosphorylase DeoD-type 1 (Q8DBS9; by sequence model)
- Vibrio vulnificus (strain YJ016): deoD2, Purine nucleoside phosphorylase DeoD-type 2 (Q7MFG6; by sequence model); ppnP, Pyrimidine/purine nucleoside phosphorylase (Q7MGC2; by sequence model); deoD1, Purine nucleoside phosphorylase DeoD-type 1 (Q7MI41; by sequence model)
- Wolinella succinogenes (strain ATCC 29543 / DSM 1740 / CCUG 13145 / JCM 31913 / LMG 7466 / NCTC 11488 / FDC 602W) (Vibrio succinogenes): ppnP, Pyrimidine/purine nucleoside phosphorylase (Q7MSS9; by sequence model)
- Xenorhabdus nematophila (strain ATCC 19061 / DSM 3370 / CCUG 14189 / LMG 1036 / NCIMB 9965 / AN6): deoD, Purine nucleoside phosphorylase DeoD-type (Q8KRT5; by sequence model)
- Yersinia enterocolitica serotype O:8 / biotype 1B (strain NCTC 13174 / 8081): deoD, Purine nucleoside phosphorylase DeoD-type (A1JJA0; by sequence model); ppnP, Pyrimidine/purine nucleoside phosphorylase (A1JNV1; by sequence model)
- Yersinia pestis: ppnP, Pyrimidine/purine nucleoside phosphorylase (Q8ZC17; by sequence model); deoD, Purine nucleoside phosphorylase DeoD-type (Q8ZIQ2; by sequence model)
- Yersinia pestis (strain Pestoides F): ppnP, Pyrimidine/purine nucleoside phosphorylase (A4TPJ3; by sequence model); deoD, Purine nucleoside phosphorylase DeoD-type (A4TQJ0; by sequence model)
- Yersinia pestis bv. Antiqua (strain Angola): deoD, Purine nucleoside phosphorylase DeoD-type (A9R046; by sequence model); ppnP, Pyrimidine/purine nucleoside phosphorylase (A9R2W2; by sequence model)
- Yersinia pestis bv. Antiqua (strain Antiqua): deoD, Purine nucleoside phosphorylase DeoD-type (Q1C166; by sequence model); ppnP, Pyrimidine/purine nucleoside phosphorylase (Q1C4F4; by sequence model)
- Yersinia pestis bv. Antiqua (strain Nepal516): ppnP, Pyrimidine/purine nucleoside phosphorylase (Q1CLB9; by sequence model); deoD, Purine nucleoside phosphorylase DeoD-type (Q1CMY7; by sequence model)
- Yersinia pseudotuberculosis serotype I (strain IP32953): ppnP, Pyrimidine/purine nucleoside phosphorylase (Q66DY1; by sequence model); deoD, Purine nucleoside phosphorylase DeoD-type (Q66EV7; by sequence model)
- Yersinia pseudotuberculosis serotype IB (strain PB1/+): deoD, Purine nucleoside phosphorylase DeoD-type (B2K3J1; by sequence model); ppnP, Pyrimidine/purine nucleoside phosphorylase (B2K6R0; by sequence model)
- Yersinia pseudotuberculosis serotype O:1b (strain IP 31758): ppnP, Pyrimidine/purine nucleoside phosphorylase (A7FLH4; by sequence model); deoD, Purine nucleoside phosphorylase DeoD-type (A7FMH2; by sequence model)
- Yersinia pseudotuberculosis serotype O:3 (strain YPIII): ppnP, Pyrimidine/purine nucleoside phosphorylase (B1JIG6; by sequence model); deoD, Purine nucleoside phosphorylase DeoD-type (B1JL34; by sequence model)

Literature: PMID:5768862, PMID:27941785
